Endocannabinoid and dopaminergic system: the pas de deux underlying human motivation and behaviors
Endocannabinoid and dopaminergic system: the pas de deux underlying human motivation and behaviors. A. A. A. Putri Laksmidewi, et al. J Neural Transm (Vienna). 2021;128(5):615-630. PMC8105194, F1

The eCB–DA signaling pathway. eCB operates by means of retrograde signaling mechanism, i.e., synthesized post-synaptically to act pre-synaptically to regulate not only DA, but also the inhibitory (GABAergic) and excitatory (glutamatergic) neurotransmitters via ‘on-demand’ fashion

Possible Homo sapiens genes, matched automatically to the figure's text: DAGLA, FAAH, SAG
